Data on one enzyme class from the literature (BRENDA) (part 10 of 21)
Reaction: colominic acid + H2O = sialic acid + lactose

Ki (continued):
- 0.06 mM for (6R)-5-amino-2,6-anhydro-3,5-dideoxy-6-[(1R,2R)-1,2,3-trihydroxypropyl]-L-threo-hex-2-enonic acid (pH 6.5, 37°C); Trypanosoma vivax [Buratai 2006]
- 0.06 mM for 2-deoxy-2,3 didehydro-N-acetyl-neuraminic acid; Trypanosoma vivax [Buratai 2006]
- 0.094 mM for oseltamivir (mutant enzyme H275Y/I223V, at 37°C, pH not specified in the publication); influenza A virus H1N1 [Pokorna 2018]
- 0.117 mM for 2,3-didehydro-2-deoxy-N-acetylneuraminic acid (pH 4.6, 37°C, recombinant mutant); Human respirovirus 1 [Wang 2001]
- 0.15 mM for p-hydroxy oxamic acid; Trypanosoma vivax [Buratai 2006]
- 0.15 mM for p-hydroxyoxamic acid (pH 6.5, 37°C); Trypanosoma vivax [Buratai 2006]
- 0.185 mM for 4-nitrophenyl oxamic acid (pH 5.5, 37°C); Entamoeba histolytica [Nok 2003a]
- 0.22 mM for oseltamivir (mutant enzyme H275Y/S247N, at 37°C, pH not specified in the publication); influenza A virus H1N1 [Pokorna 2018]
- 1.9 mM for 5-acetamido-2-(4-N-5-dimethylaminonaphthalene-1-sulfonyl-2-difluoromethylphenyl)3,5-dideoxy-D-glycero-alpha-D-galacto-2-nonulopyranosonic acid; Vibrio cholerae serotype O1 [Hinou 2005]
- 16.2 mM for 4-methylumbelliferyl-alpha-D-N-acetylneuraminic acid (pH 7.5, mutant S418A); Avian orthoavulavirus 1 [Ferreira 2004]
- 24.7 mM for 4-methylumbelliferyl-alpha-D-N-acetylneuraminic acid (pH 7.5, wild-type enzyme); Avian orthoavulavirus 1 [Ferreira 2004]
- 28.1 mM for 4-methylumbelliferyl-alpha-D-N-acetylneuraminic acid (pH 7.5, mutant Y262F); Avian orthoavulavirus 1 [Ferreira 2004]

IC50:
- 0.0000000032 mM for oseltamivir (pH 6.5, 37°C); influenza A virus [Liu 2008]
- 0.000000015 mM for oseltamivir (pH 6.5, 37°C); influenza A virus [Liu 2008]
- 0.000000217 mM for oseltamivir (pH 6.5, 37°C); influenza B virus [Liu 2008]
- 0.0000003 mM for oseltamivir carboxylate (mutant enzyme R292K, pH and temperature not specified in the publication); influenza A virus [Baek 2015]
- 0.0000003 mM for peramivir (wild type enzyme, pH and temperature not specified in the publication); influenza A virus [Baek 2015]
- 0.0000005 mM for zanamivir; Influenza A virus (A/Brisbane/59/2007(H1N1)) [Baz 2010]
- 0.0000006 mM for peramivir (mutant enzyme R292K, pH and temperature not specified in the publication); influenza A virus [Baek 2015]
- 0.0000007 mM for oseltamivir carboxylate (mutant enzyme E119G, pH and temperature not specified in the publication); influenza A virus [Baek 2015]
- 0.0000007 mM for oseltamivir carboxylate (wild type enzyme, pH and temperature not specified in the publication); influenza A virus [Baek 2015]
- 0.0000007 mM for peramivir (mutant enzyme N294S, pH and temperature not specified in the publication); influenza A virus [Baek 2015]
- 0.00000076 mM for peramivir (wild type enzyme, strain B/Kochi/41/2011, pH and temperature not specified in the publication); influenza B virus [Fujisaki 2013]
- 0.00000079 mM for peramivir (wild type enzyme, strain B/Kochi/60/2011, pH and temperature not specified in the publication); influenza B virus [Fujisaki 2013]
- 0.0000009 mM for peramivir (mutant enzyme D198N, pH and temperature not specified in the publication); influenza A virus [Baek 2015]
- 0.0000009 mM for zanamivir (wild type enzyme, pH and temperature not specified in the publication); influenza A virus [Baek 2015]
- 0.00000097 mM for peramivir (wild type enzyme, strain B/Kochi/59/2011, pH and temperature not specified in the publication); influenza B virus [Fujisaki 2013]
- 0.0000011 mM for peramivir (mutant enzyme R152K, pH and temperature not specified in the publication); influenza A virus [Baek 2015]
- 0.0000011 mM for zanamivir (mutant enzyme R292K, pH and temperature not specified in the publication); influenza A virus [Baek 2015]
- 0.0000012 mM for A-315675; Influenza A virus (A/Brisbane/59/2007(H1N1)) [Baz 2010]
- 0.0000013 mM for peramivir (wild type enzyme, pH and temperature not specified in the publication); influenza A virus [Baek 2015]
- 0.0000013 mM for zanamivir (wild type enzyme, strain B/Kochi/60/2011, pH and temperature not specified in the publication); influenza B virus [Fujisaki 2013]
- 0.0000014 mM for peramivir (mutant enzyme N294S, pH and temperature not specified in the publication); influenza A virus [Baek 2015]
- 0.0000014 mM for zanamivir (mutant enzyme H274Y, pH and temperature not specified in the publication); influenza A virus [Baek 2015]
- 0.0000014 mM for zanamivir (mutant enzyme N294S, pH and temperature not specified in the publication); influenza A virus [Baek 2015]
- 0.00000156 mM for zanamivir (wild type enzyme, strain B/Kochi/41/2011, pH and temperature not specified in the publication); influenza B virus [Fujisaki 2013]
- 0.0000016 mM for zanamivir (mutant enzyme N294S, pH and temperature not specified in the publication); influenza A virus [Baek 2015]
- 0.00000175 mM for zanamivir (wild type enzyme, strain B/Kochi/59/2011, pH and temperature not specified in the publication); influenza B virus [Fujisaki 2013]
- 0.0000019 mM for zanamivir (wild type enzyme, pH and temperature not specified in the publication); influenza A virus [Baek 2015]
- 0.0000021 mM for peramivir (mutant enzyme E119A, pH and temperature not specified in the publication); influenza A virus [Baek 2015]
- 0.0000022 mM for oseltamivir carboxylate (wild type enzyme, pH and temperature not specified in the publication); influenza A virus [Baek 2015]
- 0.0000022 mM for peramivir (mutant enzyme R292K, pH and temperature not specified in the publication); influenza A virus [Baek 2015]
- 0.00000228 mM for oseltamivir carboxylate (mutant enzyme Q138R, strain B/Kochi/60/2011, pH and temperature not specified in the publication); influenza B virus [Fujisaki 2013]
- 0.0000026 mM for oseltamivir carboxylate (wild type enzyme, strain B/Kochi/60/2011, pH and temperature not specified in the publication); influenza B virus [Fujisaki 2013]
- 0.0000029 mM for oseltamivir carboxylate (mutant enzyme D198N, pH and temperature not specified in the publication); influenza A virus [Baek 2015]
- 0.0000029 mM for zanamivir (mutant enzyme D198N/H274Y, pH and temperature not specified in the publication); influenza A virus [Baek 2015]
- 0.0000031 mM for zanamivir (mutant enzyme R292K, pH and temperature not specified in the publication); influenza A virus [Baek 2015]
- 0.00000311 mM for laninamivir (wild type enzyme, strain B/Kochi/60/2011, pH and temperature not specified in the publication); influenza B virus [Fujisaki 2013]
- 0.0000037 mM for zanamivir (mutant enzyme D198N, pH and temperature not specified in the publication); influenza A virus [Baek 2015]
- 0.0000039 mM for oseltamivir carboxylate (wild type enzyme, strain B/Kochi/59/2011, pH and temperature not specified in the publication); influenza B virus [Fujisaki 2013]
- 0.000004 mM for zanamivir (mutant enzyme R152K, pH and temperature not specified in the publication); influenza A virus [Baek 2015]
- 0.00000419 mM for laninamivir (wild type enzyme, strain B/Kochi/41/2011, pH and temperature not specified in the publication); influenza B virus [Fujisaki 2013]
- 0.00000468 mM for laninamivir (wild type enzyme, strain B/Kochi/59/2011, pH and temperature not specified in the publication); influenza B virus [Fujisaki 2013]
- 0.00000498 mM for oseltamivir carboxylate (wild type enzyme, strain B/Kochi/41/2011, pH and temperature not specified in the publication); influenza B virus [Fujisaki 2013]
- 0.0000054 mM for oseltamivir carboxylate (mutant enzyme E119A, pH and temperature not specified in the publication); influenza A virus [Baek 2015]
- 0.0000068 mM for zanamivir (mutant enzyme H274Y, pH and temperature not specified in the publication); influenza A virus [Baek 2015]
- 0.0000095 mM for peramivir (mutant enzyme E119A, pH and temperature not specified in the publication); influenza A virus [Baek 2015]
- 0.00001019 mM for zanamivir (mutant enzyme E119G, pH and temperature not specified in the publication); influenza A virus [Baek 2015]
- 0.00001161 mM for laninamivir (mutant enzyme P139S, strain B/Kochi/41/2011, pH and temperature not specified in the publication); influenza B virus [Fujisaki 2013]
- 0.0000121 mM for oseltamivir carboxylate (wild-type, pH 6.5, 37°C); unidentified influenza virus [Yongkiettrakul 2009]
- 0.0000122 mM for zanamivir (mutant enzyme Q138R, strain B/Kochi/60/2011, pH and temperature not specified in the publication); influenza B virus [Fujisaki 2013]
- 0.0000125 mM for oseltamivir carboxylate (mutant enzyme ER152K, pH and temperature not specified in the publication); influenza A virus [Baek 2015]
- 0.00001343 mM for laninamivir (mutant enzyme Q138R, strain B/Kochi/60/2011, pH and temperature not specified in the publication); influenza B virus [Fujisaki 2013]
- 0.0000136 mM for oseltamivir carboxylate (mutant enzyme E119G, pH and temperature not specified in the publication); influenza A virus [Baek 2015]
- 0.0000152 mM for peramivir (mutant enzyme H274Y, pH and temperature not specified in the publication); influenza A virus [Baek 2015]
- 0.000016 mM for oseltamivir carboxylate (mutant enzyme E119D, pH and temperature not specified in the publication); influenza A virus [Baek 2015]
- 0.00001614 mM for peramivir (mutant enzyme Q138R, strain B/Kochi/60/2011, pH and temperature not specified in the publication); influenza B virus [Fujisaki 2013]
- 0.00001747 mM for laninamivir (mutant enzyme G140R, strain B/Kochi/59/2011, pH and temperature not specified in the publication); influenza B virus [Fujisaki 2013]
- 0.0000182 mM for oseltamivir carboxylate (recombinant head domain, pH 6.5, 37°C); unidentified influenza virus [Yongkiettrakul 2009]
- 0.00001998 mM for zanamivir (mutant enzyme P139S, strain B/Kochi/41/2011, pH and temperature not specified in the publication); influenza B virus [Fujisaki 2013]
- 0.00002 mM for oseltamivir carboxylate (pH and temperature not specified in the publication); influenza A virus [Liu 2011]
- 0.000021 mM for oseltamivir; influenza A virus [Zhang 2008]
- 0.0000218 mM for oseltamivir carboxylate (mutant enzyme E119A, pH and temperature not specified in the publication); influenza A virus [Baek 2015]
- 0.000022 mM for 2-((E)-4'-hydroxyphenylidene)-6-hydroxy-2,3-dihydrobenzofuran-3-one (pH 6.5, 37°C); influenza A virus [Liu 2008]
- 0.0000221 mM for 2-((E)-4'-hydroxyphenylidene)-6-hydroxy-2,3-dihydrobenzofuran-3-one (pH 6.5, 37°C); influenza A virus [Liu 2008]
- 0.0000223 mM for 2-((E)-4'-hydroxyphenylidene)-4,6-dihydroxy-2,3-dihydrobenzofuran-3-one (pH 6.5, 37°C); influenza A virus [Liu 2008]
- 0.0000229 mM for 2-((E)-4'-hydroxyphenylidene)-6-hydroxy-2,3-dihydrobenzofuran-3-one (pH 6.5, 37°C); influenza B virus [Liu 2008]
- 0.00002305 mM for oseltamivir carboxylate (mutant enzyme G140R, strain B/Kochi/59/2011, pH and temperature not specified in the publication); influenza B virus [Fujisaki 2013]
- 0.0000231 mM for oseltamivir carboxylate (mutant enzyme R292K, pH and temperature not specified in the publication); influenza A virus [Baek 2015]
- 0.00002371 mM for zanamivir (mutant enzyme G140R, strain B/Kochi/59/2011, pH and temperature not specified in the publication); influenza B virus [Fujisaki 2013]
- 0.0000244 mM for oseltamivir carboxylate (mutant enzyme N294S, pH and temperature not specified in the publication); influenza A virus [Baek 2015]
- 0.0000245 mM for peramivir (mutant enzyme E119G, pH and temperature not specified in the publication); influenza A virus [Baek 2015]
- 0.00002525 mM for oseltamivir carboxylate (mutant enzyme P139S, strain B/Kochi/41/2011, pH and temperature not specified in the publication); influenza B virus [Fujisaki 2013]
- 0.0000254 mM for 2-((E)-4'-hydroxyphenylidene)-4,6-dihydroxy-2,3-dihydrobenzofuran-3-one (pH 6.5, 37°C); influenza B virus [Liu 2008]
- 0.0000256 mM for 2-((E)-4'-hydroxyphenylidene)-4,6-dihydroxy-2,3-dihydrobenzofuran-3-one (pH 6.5, 37°C); influenza A virus [Liu 2008]
- 0.000026 mM for dinatin (pH 6.5, 37°C); influenza A virus [Liu 2008]
- 0.0000277 mM for sulfuretin (pH 6.5, 37°C); influenza A virus [Liu 2008]
- 0.0000289 mM for apigenin (pH 6.5, 37°C); influenza A virus [Liu 2008]
- 0.0000296 mM for sulfuretin (pH 6.5, 37°C); influenza A virus [Liu 2008]
- 0.0000304 mM for peramivir (mutant enzyme H274Y, pH and temperature not specified in the publication); influenza A virus [Baek 2015]
- 0.000031 mM for peramivir (mutant enzyme E119D, pH and temperature not specified in the publication); influenza A virus [Baek 2015]
- 0.0000316 mM for apigenin (pH 6.5, 37°C); influenza A virus [Liu 2008]
- 0.000032 mM for 4-(acetylamino)-3,5-bis(guanidino)-2-ethoxybenzoic acid (pH 3.5, 37°C); influenza A virus [Zhang 2008]
- 0.0000326 mM for luteolin (pH 6.5, 37°C); influenza A virus [Liu 2008]
- 0.0000332 mM for dinatin (pH 6.5, 37°C); influenza B virus [Liu 2008]
- 0.0000337 mM for luteolin (pH 6.5, 37°C); influenza A virus [Liu 2008]
- 0.000036 mM for methyl 4-(acetylamino)-3,5-bis(guanidino)-2-ethoxybenzoate (pH 3.5, 37°C); influenza A virus [Zhang 2008]
- 0.000038 mM for methyl 4-(acetylamino)-5-amino-2-(3-methylbutoxy)benzoate (pH 3.5, 37°C); influenza A virus [Zhang 2008]
- 0.00004 mM for 4-(acetylamino)-5-(guanidino)-2-butoxybenzoic acid (pH 3.5, 37°C); influenza A virus [Zhang 2008]
- 0.000041 mM for 4-(acetylamino)-5-(guanidino)-2-(cyclopentyloxy)benzoic acid (pH 3.5, 37°C); influenza A virus [Zhang 2008]
- 0.0000445 mM for oseltamivir carboxylate (mutant enzyme N294S, pH and temperature not specified in the publication); influenza A virus [Baek 2015]
- 0.0000457 mM for apigenin (pH 6.5, 37°C); influenza B virus [Liu 2008]
- 0.0000463 mM for dinatin (pH 6.5, 37°C); influenza A virus [Liu 2008]
- 0.000049 mM for 4-(acetylamino)-5-(guanidino)-2-isopropoxybenzoic acid (pH 3.5, 37°C); influenza A virus [Zhang 2008]
- 0.0000499 mM for zanamivir (mutant enzyme E119A/H274Y, pH and temperature not specified in the publication); influenza A virus [Baek 2015]
- 0.0000508 mM for peramivir (mutant enzyme D198N/H274Y, pH and temperature not specified in the publication); influenza A virus [Baek 2015]
- 0.0000512 mM for sulfuretin (pH 6.5, 37°C); influenza B virus [Liu 2008]
- 0.0000521 mM for zanamivir (mutant enzyme E119A, pH and temperature not specified in the publication); influenza A virus [Baek 2015]
- 0.0000533 mM for luteolin (pH 6.5, 37°C); influenza B virus [Liu 2008]
- 0.00008 mM for 1,3,6,7-tetrahydroxy-2-(3-methylbut-2-enyl)-8-(2-methylbut-3-en-2-yl)-9H-xanthen-9-one (pH 5.0, 37°C); Clostridium perfringens [Ryu 2009]
- 0.0000957 mM for zanamivir (mutant enzyme E119A/H274Y, pH and temperature not specified in the publication); influenza A virus [Baek 2015]
- 0.0000959 mM for zanamivir (mutant enzyme E119A, pH and temperature not specified in the publication); influenza A virus [Baek 2015]
- 0.0000975 mM for oseltamivir carboxylate (mutant enzyme H274Y, pH and temperature not specified in the publication); influenza A virus [Baek 2015]
- 0.0001135 mM for peramivir; Influenza A virus (A/Brisbane/59/2007(H1N1)) [Baz 2010]
- 0.0001221 mM for zanamivir (mutant enzyme E119D/H274Y, pH and temperature not specified in the publication); influenza A virus [Baek 2015]
- 0.0001233 mM for zanamivir (mutant enzyme E119D/H274Y, pH and temperature not specified in the publication); influenza A virus [Baek 2015]
- 0.000127 mM for peramivir (mutant enzyme P139S, strain B/Kochi/41/2011, pH and temperature not specified in the publication); influenza B virus [Fujisaki 2013]
- 0.0001273 mM for peramivir (mutant enzyme G140R, strain B/Kochi/59/2011, pH and temperature not specified in the publication); influenza B virus [Fujisaki 2013]
- 0.00014 mM for (4R)-3-glycyl-2-(2-hydroxy-3-methoxyphenyl)-1,3-thiazolidine-4-carboxylic acid (pH and temperature not specified in the publication); influenza A virus [Liu 2011]
- 0.0001421 mM for peramivir (mutant enzyme E119G, pH and temperature not specified in the publication); influenza A virus [Baek 2015]
- 0.0001447 mM for zanamivir (mutant enzyme E119G/H274Y, pH and temperature not specified in the publication); influenza A virus [Baek 2015]
- 0.0001572 mM for oseltamivir carboxylate (mutant enzyme E119G/H274Y, pH and temperature not specified in the publication); influenza A virus [Baek 2015]
- 0.00016 mM for peramivir (mutant enzyme V94I, at 37°C, pH not specified in the publication); unidentified influenza virus [Tu 2018]
- 0.000186 mM for cudraxanthone M (pH 5.0, 37°C); Clostridium perfringens [Ryu 2009]
- 0.000186 mM for macluraxanthone (pH 5.0, 37°C); Clostridium perfringens [Ryu 2009]
- 0.0001916 mM for oseltamivir carboxylate (mutant enzyme E119D, pH and temperature not specified in the publication); influenza A virus [Baek 2015]
- 0.0002 mM for peramivir (wild type enzyme, at 37°C, pH not specified in the publication); unidentified influenza virus [Tu 2018]
- 0.0002019 mM for zanamivir (mutant enzyme E119G/H274Y, pH and temperature not specified in the publication); influenza A virus [Baek 2015]
- 0.00021 mM for (4R)-3-glycyl-2-(2-hydroxyphenyl)-1,3-thiazolidine-4-carboxylic acid (pH and temperature not specified in the publication); influenza A virus [Liu 2011]
- 0.000228 mM for cudraxanthone L (pH 5.0, 37°C); Clostridium perfringens [Ryu 2009]
- 0.000245 mM for cudratricusxanthone (pH 5.0, 37°C); Clostridium perfringens [Ryu 2009]
- 0.0002511 mM for zanamivir (mutant enzyme E119D, pH and temperature not specified in the publication); influenza A virus [Baek 2015]
- 0.00028 mM for (4R)-2-(2-carboxyphenyl)-3-glycyl-1,3-thiazolidine-4-carboxylic acid (pH and temperature not specified in the publication); influenza A virus [Liu 2011]
- 0.00035 mM for erythribyssin O; Vibrio cholerae serotype O1 [Nguyen 2010]
- 0.0003514 mM for oseltamivir carboxylate (mutant enzyme E119D/H274Y, pH and temperature not specified in the publication); influenza A virus [Baek 2015]
- 0.00036 mM for laninamivir (wild type enzyme, at 37°C, pH not specified in the publication); unidentified influenza virus [Tu 2018]
- 0.0004 mM for oseltamivir (IC50 above 0.0004 mM); Influenza A virus (A/Brisbane/59/2007(H1N1)) [Baz 2010]
- 0.000525 mM for zanamivir (mutant enzyme E119D, pH and temperature not specified in the publication); influenza A virus [Baek 2015]
- 0.00053 mM for (4R)-3-glycyl-2-phenyl-1,3-thiazolidine-4-carboxylic acid (pH and temperature not specified in the publication); influenza A virus [Liu 2011]
- 0.00058 mM for 6-chloro-9,10-dihydro-4,5,7-trihydroxy-9,10-dioxo-2-anthracenecarboxylate (in 50 mM Tris-HCl pH7.5, at 25°C); Trypanosoma cruzi [Arioka 2010]
- 0.00059 mM for oseltamivir carboxylate (mutant enzyme D198N/H274Y, pH and temperature not specified in the publication); influenza A virus [Baek 2015]
- 0.00065 mM for (4R)-2-(2-hydroxyphenyl)-3-(phenylacetyl)-1,3-thiazolidine-4-carboxylic acid (pH and temperature not specified in the publication); influenza A virus [Liu 2011]
- 0.00066 mM for zanamivir (mutant enzyme V94I, at 37°C, pH not specified in the publication); unidentified influenza virus [Tu 2018]
- 0.00068 mM for zanamivir (wild type enzyme, at 37°C, pH not specified in the publication); unidentified influenza virus [Tu 2018]
- 0.000792 mM for oseltamivir carboxylate (mutant enzyme H274Y, pH and temperature not specified in the publication); influenza A virus [Baek 2015]
- 0.00081 mM for (4R)-2-(4-cyanophenyl)-3-glycyl-1,3-thiazolidine-4-carboxylic acid (pH and temperature not specified in the publication); influenza A virus [Liu 2011]
- 0.00082 mM for oseltamivir carboxylate (mutant enzyme E119A/H274Y, pH and temperature not specified in the publication); influenza A virus [Baek 2015]
- 0.0008329 mM for zanamivir (mutant enzyme E119G, pH and temperature not specified in the publication); influenza A virus [Baek 2015]
- 0.0009 mM for laninamivir (mutant enzyme V94I, at 37°C, pH not specified in the publication); unidentified influenza virus [Tu 2018]
- 0.00098 mM for (4R)-2-(furan-2-yl)-3-glycyl-1,3-thiazolidine-4-carboxylic acid (pH and temperature not specified in the publication); influenza A virus [Liu 2011]
- 0.00099 mM for zanamivir (wild-type enzyme); influenza A virus [Richard 2008]
- 0.00102 mM for (4R)-3-glycyl-2-(2-nitrophenyl)-1,3-thiazolidine-4-carboxylic acid (pH and temperature not specified in the publication); influenza A virus [Liu 2011]
- 0.00103 mM for zanamivir (mutant enzyme R156K); influenza A virus [Richard 2008]
- 0.00121 mM for (4R)-2-phenyl-3-(phenylacetyl)-1,3-thiazolidine-4-carboxylic acid (pH and temperature not specified in the publication); influenza A virus [Liu 2011]
- 0.0013 mM for erysubin E; Clostridium perfringens [Nguyen 2010]
- 0.00132 mM for erythribyssin O; Clostridium perfringens [Nguyen 2010]
- 0.0014 mM for pterocarpin; Clostridium perfringens [Ryu 2008]
- 0.00142 mM for oseltamivir (mutant enzyme V94I, at 37°C, pH not specified in the publication); unidentified influenza virus [Tu 2018]
- 0.00148 mM for oseltamivir (wild type enzyme, at 37°C, pH not specified in the publication); unidentified influenza virus [Tu 2018]
- 0.00157 mM for calopocarpin; Clostridium perfringens [Nguyen 2010]
- 0.00162 mM for (4R)-2-(2-hydroxy-3-methoxyphenyl)-3-(phenylacetyl)-1,3-thiazolidine-4-carboxylic acid (pH and temperature not specified in the publication); influenza A virus [Liu 2011]
- 0.001762 mM for oseltamivir carboxylate (mutant enzyme E119G/H274Y, pH and temperature not specified in the publication); influenza A virus [Baek 2015]
- 0.00181 mM for laninamivir (mutant enzyme R152K, at 37°C, pH not specified in the publication); unidentified influenza virus [Tu 2018]
- 0.001867 mM for peramivir (mutant enzyme E119D, pH and temperature not specified in the publication); influenza A virus [Baek 2015]
- 0.00187 mM for (4R)-2-(2-nitrophenyl)-3-(phenylacetyl)-1,3-thiazolidine-4-carboxylic acid (pH and temperature not specified in the publication); influenza A virus [Liu 2011]
- 0.00192 mM for (4R)-2-(2-carboxyphenyl)-3-(phenylacetyl)-1,3-thiazolidine-4-carboxylic acid (pH and temperature not specified in the publication); influenza A virus [Liu 2011]
- 0.00201 mM for sophorapterocarpan A; Clostridium perfringens [Nguyen 2010]
- 0.00204 mM for erystagallin A; Clostridium perfringens [Nguyen 2010]
- 0.00209 mM for eryvarin D; Clostridium perfringens [Nguyen 2010]
- 0.002117 mM for peramivir (mutant enzyme E119D/H274Y, pH and temperature not specified in the publication); influenza A virus [Baek 2015]
- 0.00228 mM for cristacarpin; Clostridium perfringens [Nguyen 2010]
- 0.00242 mM for zanamivir (mutant enzyme N294D); influenza A virus [Richard 2008]
- 0.00247 mM for (4R)-2-(4-cyanophenyl)-3-(phenylacetyl)-1,3-thiazolidine-4-carboxylic acid (pH and temperature not specified in the publication); influenza A virus [Liu 2011]
- 0.002682 mM for oseltamivir carboxylate (mutant enzyme E119D/H274Y, pH and temperature not specified in the publication); influenza A virus [Baek 2015]
- 0.00279 mM for erythribyssin L; Clostridium perfringens [Nguyen 2010]
- 0.00287 mM for zanamivir (mutant enzyme E425G); influenza A virus [Richard 2008]
- 0.00289 mM for (4R)-2-(furan-2-yl)-3-(phenylacetyl)-1,3-thiazolidine-4-carboxylic acid (pH and temperature not specified in the publication); influenza A virus [Liu 2011]
- 0.0031 mM for glycyrol; unidentified influenza virus [Ryu 2010]
- 0.00312 mM for zanamivir (mutant enzyme H274Y); influenza A virus [Richard 2008]
- 0.0032 mM for (6aS,12aS)-6a,12a-dihydro-6H-[1,3]dioxolo[5,6][1]benzofuro[3,2-c]chromen-3-ol; Clostridium perfringens [Ryu 2008]
- 0.0033 mM for eryvarin D; Vibrio cholerae serotype O1 [Nguyen 2010]
- 0.003367 mM for oseltamivir carboxylate (mutant enzyme E119A/H274Y, pH and temperature not specified in the publication); influenza A virus [Baek 2015]
- 0.003492 mM for peramivir (mutant enzyme E119A/H274Y, pH and temperature not specified in the publication); influenza A virus [Baek 2015]
- 0.004374 mM for peramivir (mutant enzyme E119A/H274Y, pH and temperature not specified in the publication); influenza A virus [Baek 2015]
- 0.00498 mM for zanamivir (mutant enzyme D198N); influenza A virus [Richard 2008]
- 0.00502 mM for zanamivir (mutant enzyme I222L); influenza A virus [Richard 2008]
- 0.0053 mM for zanamivir (pH 5.5, 37°C); Homo sapiens [Li 2011a]
- 0.00584 mM for (4R)-3-(chloroacetyl)-2-(2-hydroxyphenyl)-1,3-thiazolidine-4-carboxylic acid (pH and temperature not specified in the publication); influenza A virus [Liu 2011]
- 0.006 mM for curcumin (in 50 mM sodium acetate buffer (pH 5.0), at 22°C); Clostridium perfringens [Kim 2014]
- 0.00639 mM for demethylmedicarpin; Clostridium perfringens [Nguyen 2010]
- 0.00649 mM for laninamivir (mutant enzyme R152K/V94I, at 37°C, pH not specified in the publication); unidentified influenza virus [Tu 2018]
- 0.00753 mM for (4R)-3-(chloroacetyl)-2-phenyl-1,3-thiazolidine-4-carboxylic acid (pH and temperature not specified in the publication); influenza A virus [Liu 2011]
- 0.00755 mM for calopocarpin; Vibrio cholerae serotype O1 [Nguyen 2010]
- 0.00765 mM for (4R)-3-(chloroacetyl)-2-(2-nitrophenyl)-1,3-thiazolidine-4-carboxylic acid (pH and temperature not specified in the publication); influenza A virus [Liu 2011]
- 0.00792 mM for (4R)-3-(chloroacetyl)-2-(2-hydroxy-3-methoxyphenyl)-1,3-thiazolidine-4-carboxylic acid (pH and temperature not specified in the publication); influenza A virus [Liu 2011]
- 0.00804 mM for laninamivir (mutant enzyme R368K, at 37°C, pH not specified in the publication); unidentified influenza virus [Tu 2018]
- 0.0083 mM for 2,6-anhydro-5-(2-azidoacetamido)-3,5-dideoxy-D-glycero-D-galacto-non-2-enonic acid (pH 5.5, 37°C); Homo sapiens [Li 2011a]
- 0.0086 mM for 2-deoxy-2,3-dehydro-N-acetylneuraminic acid (with Neu5Acalpha(2->3)Galbeta-4-nitrophenyl as substrate, at pH 5.0 and 37°C); Vibrio cholerae [Khedri 2012]
- 0.00864 mM for (4R)-3-(chloroacetyl)-2-(4-cyanophenyl)-1,3-thiazolidine-4-carboxylic acid (pH and temperature not specified in the publication); influenza A virus [Liu 2011]
- 0.0087 mM for 5-acetamido-2,6-anhydro-9-azido-3,5,9-trideoxy-D-glycero-D-galacto-non-2-enonic acid (with Neu5Acalpha(2->6)Galbeta4-nitrophenyl as substrate, at pH 5.0 and 37°C); Vibrio cholerae [Khedri 2012]
- 0.009 mM for isoliquiritigenin; unidentified influenza virus [Ryu 2010]
- 0.01 mM for 2-deoxy-2,3-dehydro-N-acetylneuraminic acid (with Neu5Acalpha(2->6)Galbeta4-nitrophenyl as substrate, at pH 5.0 and 37°C); Vibrio cholerae [Khedri 2012]
- 0.01 mM for 5-(acetylamino)-2,6-anhydro-3,5,9-trideoxy-9-(pentanoylamino)-L-glycero-L-altro-non-2-enonic acid; Homo sapiens [Magesh 2008]
- 0.0107 mM for (4R)-2-(2-carboxyphenyl)-3-(chloroacetyl)-1,3-thiazolidine-4-carboxylic acid (pH and temperature not specified in the publication); influenza A virus [Liu 2011]
- 0.0114 mM for peramivir (mutant enzyme R152K/V94I, at 37°C, pH not specified in the publication); unidentified influenza virus [Tu 2018]
- 0.01159 mM for sophorapterocarpan A; Vibrio cholerae serotype O1 [Nguyen 2010]
- 0.0123 mM for (4R)-2-(2-hydroxy-3-methoxyphenyl)-1,3-thiazolidine-4-carboxylic acid (pH and temperature not specified in the publication); influenza A virus [Liu 2011]
- 0.0128 mM for palmatine (in 50 mM sodium acetate buffer (pH 5.0), at 22°C); Clostridium perfringens [Kim 2014]
- 0.0129 mM for (4R)-3-(chloroacetyl)-2-(furan-2-yl)-1,3-thiazolidine-4-carboxylic acid (pH and temperature not specified in the publication); influenza A virus [Liu 2011]
- 0.0129 mM for isoliquiritin apioside; unidentified influenza virus [Ryu 2010]
- 0.013 mM for (2R,3R,4S)-3-(acetylamino)-2-[(1S,2S)-3-(benzoylamino)-1,2-dihydroxypropyl]-4-hydroxy-3,4-dihydro-2H-pyran-6-carboxylic acid; Homo sapiens [Magesh 2008]
- 0.013 mM for 2,6-anhydro-9-azido-3,5,9-trideoxy-5-(2-hydroxyacetamido)-D-glycero-D-galacto-non-2-enonic acid (with Neu5Acalpha(2->6)Galbeta4-nitrophenyl as substrate, at pH 5.0 and 37°C); Vibrio cholerae [Khedri 2012]
- 0.013 mM for 2,6-anhydro-9-azido-5-(2-azidoacetamido)-3,5,9-trideoxy-D-glycero-D-galacto-non-2-enonic acid (with Neu5Acalpha(2->3)Galbeta-4-nitrophenyl as substrate, at pH 5.0 and 37°C); Homo sapiens [Khedri 2012]
- 0.013 mM for 2,6-anhydro-9-azido-5-(2-azidoacetamido)-3,5,9-trideoxy-D-glycero-D-galacto-non-2-enonic acid (with Neu5Acalpha(2->6)Galbeta4-nitrophenyl as substrate, at pH 5.0 and 37°C); Homo sapiens [Khedri 2012]
- 0.013 mM for 2-deoxy-2,3-dehydro-N-acetylneuraminic acid (with Neu5Acalpha(2->6)Galbeta4-nitrophenyl as substrate, at pH 5.0 and 37°C); Clostridium perfringens [Khedri 2012]
- 0.013 mM for 5-acetamido-2,6-anhydro-3,5-dideoxy-9-O-methyl-D-glycero-D-galacto-non-2-enonic acid (with Neu5Acalpha(2->3)Galbeta-4-nitrophenyl as substrate, at pH 5.0 and 37°C); Vibrio cholerae, Salmonella enterica subsp. enterica serovar Typhimurium [Khedri 2012]
- 0.0135 mM for Berberine (in 50 mM sodium acetate buffer (pH 5.0), at 22°C); Clostridium perfringens [Kim 2014]
- 0.014 mM for 2,6-anhydro-9-azido-5-(2-azidoacetamido)-3,5,9-trideoxy-D-glycero-D-galacto-non-2-enonic acid (with Neu5Acalpha(2->3)Galbeta-4-nitrophenyl as substrate, at pH 5.0 and 37°C); Vibrio cholerae [Khedri 2012]
- 0.014 mM for 4,5-dihydroxy-9,10-dioxo-9,10-dihydroanthracene-2-carboxylic acid (in 50 mM Tris-HCl pH 7.5, at 25°C); Trypanosoma cruzi [Arioka 2010]
- 0.01412 mM for isoneorautenol; Clostridium perfringens [Nguyen 2010]
- 0.0148 mM for peramivir (mutant enzyme R368K, at 37°C, pH not specified in the publication); unidentified influenza virus [Tu 2018]
- 0.017 mM for myricetin (in 50 mM Tris-HCl pH7.5, at 25°C); Trypanosoma cruzi [Arioka 2010]
- 0.01768 mM for zanamivir (mutant enzyme R368K, at 37°C, pH not specified in the publication); unidentified influenza virus [Tu 2018]
- 0.01776 mM for zanamivir (mutant enzyme R152K/V94I, at 37°C, pH not specified in the publication); unidentified influenza virus [Tu 2018]
- 0.018 mM for 2,6-anhydro-9-azido-3,5,9-trideoxy-5-(2-hydroxyacetamido)-D-glycero-D-galacto-non-2-enonic acid (with Neu5Acalpha(2->3)Galbeta-4-nitrophenyl as substrate, at pH 5.0 and 37°C); Vibrio cholerae [Khedri 2012]
- 0.018 mM for 2-deoxy-2,3-dehydro-N-acetylneuraminic acid (with Neu5Acalpha(2->3)Galbeta-4-nitrophenyl as substrate, at pH 5.0 and 37°C); Homo sapiens [Khedri 2012]
- 0.018 mM for 5-acetamido-2,6-anhydro-3,5-dideoxy-D-glycero-D-galactonon-2-enonic acid (pH 5.5, 37°C); Homo sapiens [Li 2011a]
- 0.0181 mM for (4R)-2-(2-carboxyphenyl)-1,3-thiazolidine-4-carboxylic acid (pH and temperature not specified in the publication); influenza A virus [Liu 2011]
- 0.0182 mM for liquiritin apioside; unidentified influenza virus [Ryu 2010]
- 0.0189 mM for N-acetyl-2,3-dehydro-2-deoxyneuraminic acid (at pH 7.2 and 37°C); Clostridium perfringens [Li 2014]
- 0.01948 mM for erysubin E; Vibrio cholerae serotype O1 [Nguyen 2010]
- 0.01982 mM for neorautenol; Clostridium perfringens [Nguyen 2010]
- 0.02 mM for 2-deoxy-2,3-dehydro-N-acetylneuraminic acid (with Neu5Acalpha(2->3)Galbeta-4-nitrophenyl as substrate, at pH 5.0 and 37°C); Clostridium perfringens, Salmonella enterica subsp. enterica serovar Typhimurium [Khedri 2012]
- 0.02 mM for 5-acetamido-2,6-anhydro-9-azido-3,5,9-trideoxy-D-glycero-D-galacto-non-2-enonic acid (with Neu5Acalpha(2->3)Galbeta-4-nitrophenyl as substrate, at pH 5.0 and 37°C); Vibrio cholerae [Khedri 2012]
- 0.0202 mM for (4R)-2-(2-hydroxyphenyl)-1,3-thiazolidine-4-carboxylic acid (pH and temperature not specified in the publication); influenza A virus [Liu 2011]
- 0.0206 mM for licoflavonol; unidentified influenza virus [Ryu 2010]
- 0.021 mM for 5-acetamido-2,6-anhydro-9-azido-3,5,9-trideoxy-D-glycero-D-galacto-non-2-enonic acid (with Neu5Acalpha(2->3)Galbeta-4-nitrophenyl as substrate, at pH 5.0 and 37°C); Salmonella enterica subsp. enterica serovar Typhimurium [Khedri 2012]
- 0.0213 mM for (4R)-2-phenyl-1,3-thiazolidine-4-carboxylic acid (pH and temperature not specified in the publication); influenza A virus [Liu 2011]

Enzyme: EC 3.2.1.18: exo-alpha-sialidase.

References:
[Ferreira 2004] Ferreira, L.; Munoz-Barroso, I.; Marcos, F.; Shnyrov, V.L.; Villar, E. Sialidase, receptor-binding and fusion-promotion activities of Newcastle disease virus haemagglutinin-neuraminidase glycoprotein: a mutational and kinetic study (2004), J. Gen. Virol., 85, 1981-1988.
[Wang 2001] Wang, Z.M.; Tong, L.L.; Grant, D.; Cihlar, T. Expression and characterization of soluble human parainfluenza virus type 1 hemagglutinin-neuraminidase glycoprotein (2001), J. Virol. Methods, 98, 53-61.
[Nok 2003a] Nok, A.J.; Rivera, W. Characterization of sialidase from Entamoaeba hystolitica and possible pathogenic role in amebiasis (2003), Parasitol. Res., 89, 302-307.
[Hinou 2005] Hinou, H.; Kurogochi, M.; Shimizu, H.; Nishimura, S. Characterization of Vibrio cholerae neuraminidase by a novel mechanism-based fluorescent labeling reagent (2005), Biochemistry, 44, 11669-11675.
[Buratai 2006] Buratai, L.B.; Nok, A.J.; Ibrahim, S.; Umar, I.A.; Esievo, K.A. Characterization of sialidase from bloodstream forms of Trypanosoma vivax (2006), Cell Biochem. Funct., 24, 71-77.
[Magesh 2008] Magesh, S.; Moriya, S.; Suzuki, T.; Miyagi, T.; Ishida, H.; Kiso, M. Design, synthesis, and biological evaluation of human sialidase inhibitors. Part 1: selective inhibitors of lysosomal sialidase (NEU1) (2008), Bioorg. Med. Chem. Lett., 18, 532-537.
[Richard 2008] Richard, M.; Deleage, C.; Barthelemy, M.; Lin, Y.P.; Hay, A.; Lina, B.; Ferraris, O. Impact of influenza A virus neuraminidase mutations on the stability, activity, and sensibility of the neuraminidase to neuraminidase inhibitors (2008), J. Clin. Virol., 41, 20-24.
[Ryu 2008] Ryu, Y.B.; Curtis-Long, M.J.; Kim, J.H.; Jeong, S.H.; Yang, M.S.; Lee, K.W.; Lee, W.S.; Park, K.H. Pterocarpans and flavanones from Sophora flavescens displaying potent neuraminidase inhibition (2008), Bioorg. Med. Chem. Lett., 18, 6046-6049.
[Zhang 2008] Zhang, J.; Wang, Q.; Fang, H.; Xu, W.; Liu, A.; Du, G. Design, synthesis, inhibitory activity, and SAR studies of hydrophobic p-aminosalicylic acid derivatives as neuraminidase inhibitors (2008), Bioorg. Med. Chem., 16, 3839-3847.
[Liu 2008] Liu, A.L.; Wang, H.D.; Lee, S.M.; Wang, Y.T.; Du, G.H. Structure-activity relationship of flavonoids as influenza virus neuraminidase inhibitors and their in vitro anti-viral activities (2008), Bioorg. Med. Chem., 16, 7141-7147.
[Ryu 2009] Ryu, Y.B.; Curtis-Long, M.J.; Lee, J.W.; Kim, J.H.; Kim, J.Y.; Kang, K.Y.; Lee, W.S.; Park, K.H. Characteristic of neuraminidase inhibitory xanthones from Cudrania tricuspidata (2009), Bioorg. Med. Chem., 17, 2744-2750.
[Yongkiettrakul 2009] Yongkiettrakul, S.; Boonyapakron, K.; Jongkaewwattana, A.; Wanitchang, A.; Leartsakulpanich, U.; Chitnumsub, P.; Eurwilaichitr, L.; Yuthavong, Y. Avian influenza A/H5N1 neuraminidase expressed in yeast with a functional head domain (2009), J. Virol. Methods, 156, 44-51.
[Ryu 2010] Ryu, Y.B.; Kim, J.H.; Park, S.J.; Chang, J.S.; Rho, M.C.; Bae, K.H.; Park, K.H.; Lee, W.S. Inhibition of neuraminidase activity by polyphenol compounds isolated from the roots of Glycyrrhiza uralensis (2010), Bioorg. Med. Chem. Lett., 20, 971-974.
[Arioka 2010] Arioka, S.; Sakagami, M.; Uematsu, R.; Yamaguchi, H.; Togame, H.; Takemoto, H.; Hinou, H.; Nishimura, S. Potent inhibitor scaffold against Trypanosoma cruzi trans-sialidase (2010), Bioorg. Med. Chem., 18, 1633-1640.
[Nguyen 2010] Nguyen, P.H.; Nguyen, T.N.; Kang, K.W.; Ndinteh, D.T.; Mbafor, J.T.; Kim, Y.R.; Oh, W.K. Prenylated pterocarpans as bacterial neuraminidase inhibitors (2010), Bioorg. Med. Chem., 18, 3335-3344.
[Baz 2010] Baz, M.; Abed, Y.; Simon, P.; Hamelin, M.E.; Boivin, G. Effect of the neuraminidase mutation H274Y conferring resistance to oseltamivir on the replicative capacity and virulence of old and recent human influenza A(H1N1) viruses (2010), J. Infect. Dis., 201, 740-745.
[Liu 2011] Liu, Y.; Jing, F.; Xu, Y.; Xie, Y.; Shi, F.; Fang, H.; Li, M.; Xu, W. Design, synthesis and biological activity of thiazolidine-4-carboxylic acid derivatives as novel influenza neuraminidase inhibitors (2011), Bioorg. Med. Chem., 19, 2342-2348.
[Li 2011a] Li, Y.; Cao, H.; Yu, H.; Chen, Y.; Lau, K.; Qu, J.; Thon, V.; Sugiarto, G.; Chen, X. Identifying selective inhibitors against the human cytosolic sialidase NEU2 by substrate specificity studies (2011), Mol. Biosyst., 7, 1060-1072.
[Li 2014] Li, J.; McClane, B.A. The sialidases of Clostridium perfringens type D strain CN3718 differ in their properties and sensitivities to inhibitors (2014), Appl. Environ. Microbiol., 80, 1701-1709.
[Kim 2014] Kim, J.H.; Ryu, Y.B.; Lee, W.S.; Kim, Y.H. Neuraminidase inhibitory activities of quaternary isoquinoline alkaloids from Corydalis turtschaninovii rhizome (2014), Bioorg. Med. Chem., 22, 6047-6052.
[Fujisaki 2013] Fujisaki, S.; Imai, M.; Takashita, E.; Taniwaki, T.; Xu, H.; Kishida, N.; Yokoyama, M.; Sato, H.; Tashiro, M.; Odagiri, T. Mutations at the monomer-monomer interface away from the active site of influenza B virus neuraminidase reduces susceptibility to neuraminidase inhibitor drugs (2013), J. Infect. Chemother., 19, 891-895.
[Baek 2015] Baek, Y.H.; Song, M.S.; Lee, E.Y.; Kim, Y.I.; Kim, E.H.; Park, S.J.; Park, K.J.; Kwon, H.I.; Pascua, P.N.; Lim, G.J.; Kim, S.; Yoon, S.W.; Kim, M.H.; Webby, R.J.; Choi, Y.K. Profiling and characterization of potentially multidrug-resistant influenza neuraminidase 1 (N1) strains against neuraminidase inhibitors (2015), J. Virol., 89, 287-299.
[Khedri 2012] Khedri, Z.; Li, Y.; Cao, H.; Qu, J.; Yu, H.; Muthana, M.M.; Chen, X. Synthesis of selective inhibitors against V. cholerae sialidase and human cytosolic sialidase NEU2 (2012), Org. Biomol. Chem., 10, 6112-6120.
[Tu 2018] Tu, V.; Abed, Y.; Fage, C.; Baz, M.; Boivin, G. Impact of R152K and R368K neuraminidase catalytic substitutions on in vitro properties and virulence of recombinant A(H1N1)pdm09 viruses (2018), Antiviral Res., 154, 110-115 .
[Pokorna 2018] Pokorna, J.; Pachl, P.; Karlukova, E.; Hejdanek, J.; Rezacova, P.; Machara, A.; Hudlicky, J.; Konvalinka, J.; Kozisek, M. Kinetic, Thermodynamic, and structural analysis of drug resistance mutations in neuraminidase from the 2009 pandemic Influenza virus (2018), Viruses, 10, E339 .